S-adenosylmethioninamine biosynthesis in Escherichia coli O8 (strain IAI1)

Class: Amine and polyamine biosynthesis

Sub-pathway: S-adenosylmethioninamine from S-adenosyl-L-methionine
Step 1 of 1: S-adenosylmethionine decarboxylase proenzyme, gene speD (ECIAI1_0118), UniProt B7M161, EC 4.1.1.50
  S-adenosyl-L-methionine + H(+) = S-adenosyl 3-(methylsulfanyl)propylamine + CO2 [RHEA:15981]
  Cofactors: pyruvate
  Function: Catalyzes the decarboxylation of S-adenosylmethionine to S-adenosylmethioninamine (dcAdoMet), the propylamine donor required for the synthesis of the polyamines spermine and spermidine from the diamine putrescine.
  Evidence for the pathway: by sequence model
